Regulated entity: NSFL1C
Type: protein
Organism: Homo sapiens
Identifier: Q9UNZ2
Protein name: NSFL1 cofactor p47

Curated causal relations that act on it:
- CDK1 (Cyclin-dependent kinase 1) down-regulates the activity of NSFL1C by phosphorylation at Ser140 (AVERVTKsPGETSKP).
  Evidence (PMID 12810701; Homo sapiens): Now, we have found that p47, which mainly localizes to the nucleus during interphase, is phosphorylated on serine-140 by cdc2 at mitosis. The phosphorylated p47 does not bind to golgi membranes.